Reaction: H2O + N(omega)-(L-Arginino)nitronate <-> D-Xylose + 2,4,6-Trichlorophenol (SABIO-RK)